Pathway figure: Hormonal pathways involved in the regulation of growth and development in D
Paper: Conceptual framework of the eco-physiological phases of insect diapause development justified by transcriptomic profiling. Vladimír Koštál, et al. Proc Natl Acad Sci U S A. 2017 Aug 8;114(32):8532-8537. PMC5559046, SF3
Automatic matches of the figure's words to Homo sapiens gene names (unchecked): PEAK3, CD36, FBN1, BIRC8, PEAK1, LARGE1

Caption: Hormonal pathways involved in the regulation of growth and development in D. melanogaster (solid lines) and some alterations linked to larval diapause in C. costata (dashed lines). The graph in lower right corner represents growth (solid green line) and the developmental hormone fluxes (JH, juvenile hormone, solid blue line; and 20E, solid red line) in the hemolymph of D. melanogaster (according to refs. and ). Larval molts are driven by pulses of circulating 20E, whereas larval (juvenile) character is maintained by high titer of JH. During the early third larval instar (L3) of D. melanogaster ontogeny, metamorphosis to the pupal stage is triggered by the suppression of JH production linked to the attainment of critical mass and, concomitantly, by a first small pulse of 20E (peak 1), which likely stimulates rapid cell proliferation in imaginal discs (, ). This early 20E peak 1 is suppressed in C. costata under short days; this suppression might be considered an event linked to the onset of larval diapause (). Direct development to pupa then is driven, likely similarly in both fly species, by a succession of three 20E pulses linked to wandering (peak 2), pupariation (peak 3), and pupation (peak 4). High titer of 20E during peak 3 suppresses proliferation in imaginal discs and also causes cessation of feeding and growth in peripheral tissues (). All 20E peaks (1–4) are probably absent in diapause-inducing/initiating larvae of C. costata reared under short days (dashed red line) (). Although their development is arrested, diapause-initiating C. costata larvae continue to grow until the age of ∼6 wk when the final size of the diapausing larva is attained (dashed green line) (). Fly larvae produce 20E in their prothoracic glands (PG) under the control of prothoracicotropic hormone (PTTH) secreted by neurosecretory cells of the brain (, ). JH is produced in the corpus allatum gland (CA) (), and adipokinetic hormone (AKH), which stimulates fat body metabolic activity, is secreted from the corpora cardiaca (CC) (). The three glands (PG, CA, and CC) are integrated into a single ring gland in fly larvae (). ILPs are produced in a set of neurosecretory cells (NSC) of the larval brain (). The ILPs activate proliferation and growth in peripheral tissues (such as the fat body) and imaginal discs (such as the wing disc) (, , , ) via pathways described in more detail in . In addition, insulin signaling positively influences 20E synthesis in the PG (, ), and a specific insulin-like peptide (ILP8) is secreted from small imaginal discs that have not yet completed their growth program. ILP8 inhibits ecdysone production and pupariation, thereby coupling tissue growth with developmental timing (–). The growing fat body produces poorly characterized feedback signals (FDS), which act on brain NSC to control the secretion of ILPs (). The fat body also produces imaginal disc growth factors (IDGFs), which cooperate with insulin to stimulate cell proliferation in imaginal discs (). Wing discs of diapause-inducing/initiating third instars of C. costata do not receive stimulatory 20E signal (see above). It remains unclear whether and how the other stimulatory axes (IS and IDGF) are changed in diapausing larvae; nevertheless, the cell-division cycle in imaginal discs is inhibited (and/or is not stimulated), and consequently the discs stop growing (). This cessation of growth is synonymous with the developmental arrest, i.e., diapause (dashed black line). It is known that the IS and 20HE pathways interact functionally, although the mechanistic details of this crosstalk are not sufficiently understood (). For instance, the synthesis of ecdysone in the fruit fly's PG is positively regulated by insulin (, ), which in turn may couple the availability of nutrients (TOR pathway) to developmental timing regulated by ecdysone (). Similarly, insulin receptors are present in the fruit fly's CA glands, which regulate JH synthesis (); moreover suppression of insulin signaling correlates with low JH production (). In summary, the growth of D. melanogaster and probably also C. costata larvae is supported by crosstalk between developmental hormones and active IS and TOR pathways that together promote the growth of tissues and the proliferation in the imaginal discs until the final appropriate size is reached and the program of metamorphosis is initiated ().
